protein-glutamate O-methyltransferase (EC 2.1.1.80): catalytic mechanism

CheR is a methyltransferase involved in methylation of the membrane-bound methyl-accepting chemotaxis proteins (MCP) to form gamma-glutamyl methyl ester residues. This reaction is important for modulating a bacterium's response to a gradient of attractant or repellent.
Reference protein: Chemotaxis protein methyltransferase, cheR (P07801) of Salmonella typhimurium (strain LT2 / SGSC1412 / ATCC 700720)
Reaction: S-adenosyl-L-methionine zwitterion (CHEBI:59789) + L-glutamate residue (CHEBI:29973) => S-adenosyl-L-homocysteine zwitterion (CHEBI:57856) + gamma-methyl L-glutamate residue (CHEBI:82795)

Mechanism proposal 1 (rating 3 of 3): The methyl transfer from SAM to one of the glutamate residues of the substrate follows an SN2 mechanism. The mechanism proceeds with little or no direct involvement of residues in the active site, although the binding residues for SAM are known to be highly conserved.
Step 1. 
References: Dual Recognition of the Bacterial Chemoreceptor by Chemotaxis-specific Domains of the CheR Methyltransferase (PMID:12101179); In silico and proteomic analysis of protein methyltransferase CheR from Bacillus subtilis (PMID:25799883); doi:10.1016/s0969-2126(97)00210-4; Crystal structure of pentapeptide-independent chemotaxis receptor methyltransferase (CheR) reveals idiosyncratic structural determinants for receptor recognition (PMID:27544050)

Catalytic residues:
- Arg53 (Arg53 in PDB 1af7 chain A, CATH 1.10.155.10): electrostatic stabiliser
- Asp154 (Asp154 in PDB 1af7 chain A, CATH 3.40.50.150): activator
